Organism: Mus musculus

Receptors in cell-cell communication lists:
1. Cd8a (T-cell surface glycoprotein CD8 alpha chain): listed by LIANA mouse consensus, NicheNet v1
2. Cd8b1: listed by LIANA mouse consensus

Ligand: Gm7030